MNXR194266: reaction in the MetaNetX namespace

Reaction: PMF [side 1] + a dipeptide [side 1] = PMF [side 2] + a dipeptide [side 2]
Mass and charge balanced. Transport between compartments.
Compounds:
- PMF (MNXM01; mnx:PMF), H, charge 1, SMILES [H+]
- a dipeptide (MNXM1104002; chebi:90799), C4H6N2O3*2, charge 0, SMILES [*]C([NH3+])C(=O)NC([*])C(=O)[O-]

The same reaction in each source database:
- Rhea 64392: a dipeptide(out) + H(+)(out) = a dipeptide(in) + H(+)(in)
